# Occipital lobes
Organism: Homo sapiens
Source: UniProt tissue, tissue

Members (4):
1. LRRC4C, NPRL2, NPRL3, TDP2